A drug

Properties
  Formula: C28H38ClN3O2S
  Exact mass: 515.2373
  Mol weight: 516.14

Efficacy
  Antipsychotic, Neuroleptic, Dopamine D2 receptor antagonist

Targets
  DRD2

Pathways of the targets
  Neuroactive ligand-receptor interaction (hsa04080)
  Dopaminergic synapse (hsa04728)

Metabolism
  Enzyme: CYP2D6

Class
  Neuropsychiatric agent
  DG01478  Dopamine antagonist
  DG01474  Dopamine D2-receptor antagonist
  DG03200  Antipsychotic agent
  DG01905  Phenothiazine antipsychotics
  Metabolizing enzyme substrate
  DG01644  CYP2D6 substrate

This drug is Perphenazine enantate.
KEGG drug D08342
Also called: Perphenazine enanthate; Trilafon (TN)

Classification
  Anatomical Therapeutic Chemical (ATC) classification > N NERVOUS SYSTEM > N05 PSYCHOLEPTICS > N05A ANTIPSYCHOTICS > N05AB Phenothiazines with piperazine structure > N05AB03 Perphenazine
  Drug groups > Neuropsychiatric agent > DG01478  Dopamine antagonist > DG01474  Dopamine D2-receptor antagonist > DG00875  Perphenazine
  Drug groups > Neuropsychiatric agent > DG03200  Antipsychotic agent > DG01905  Phenothiazine antipsychotics > DG00875  Perphenazine
  Drug groups > Metabolizing enzyme substrate > DG01644  CYP2D6 substrate > DG00875  Perphenazine
  Target-based classification of drugs > G Protein-coupled receptors > Rhodopsin family > Dopamine > DRD2
  Drug metabolizing enzymes and transporters [br08309.html] > Drug metabolizing enzymes

Comment
  Phenothiazine derivative
  ATC code: N05AB03
  Chemical structure group: DG00875
  Product (DG00875): D00503<JP/US> D02037<JP> D04038<JP> D04965<JP>

Cross-references
  CAS: 17528-28-8
  PubChem: 96025029
  LigandBox: D08342
  J-GLOBAL: J287.075D
